RHEA:19825: aristolochene synthase

Enzyme classification: EC 4.2.3.9, aristolochene synthase
Equation: (2E,6E)-farnesyl diphosphate = (+)-aristolochene + diphosphate
Participants:
- (2E,6E)-farnesyl diphosphate [2-trans,6-trans-farnesyl diphosphate(3−)]: CHEBI:175763; formula C15H25O7P2, charge -3; SMILES CC(C)=CCC/C(C)=C/CC/C(C)=C/COP(=O)([O-])OP(=O)([O-])[O-]
- (+)-aristolochene: CHEBI:43445; formula C15H24, charge 0; SMILES C=C(C)[C@H]1CC=C2CCC[C@H](C)[C@@]2(C)C1
- diphosphate [diphosphate(3−)]: CHEBI:33019; formula HO7P2, charge -3; SMILES O=P([O-])([O-])OP(=O)([O-])O
Reaction SMILES (left to right): CC(C)=CCC/C(C)=C/CC/C(C)=C/COP(=O)([O-])OP(=O)([O-])[O-]>>C=C(C)[C@H]1CC=C2CCC[C@H](C)[C@@]2(C)C1.O=P([O-])([O-])OP(=O)([O-])O
Status: approved, chemically balanced.
Gene Ontology function: GO:0045483 aristolochene synthase activity
Cross-references: MetaCyc ARISTOLOCHENE-SYNTHASE-RXN; KEGG R02307

Enzymes curated in Swiss-Prot (5 proteins, 5 organisms):
- Aspergillus terreus: Ari1, Aristolochene synthase (Q9UR08; experimental; PMID:10775423)
- Penicillium expansum (Blue mold rot fungus): TS1, (+)-aristolochene synthase TS1 (A0A0A2JB87; physiological direction left-to-right; experimental; PMID:35506591)
- Penicillium roqueforti: prx2, Aristolochene synthase (Q03471; experimental; PMID:15186158, PMID:8440737)
- Penicillium roqueforti (strain FM164): prx2, Aristolochene synthase (W6Q4Q9; experimental; PMID:15186158, PMID:8440737)
- Penicillium rubens (strain ATCC 28089 / DSM 1075 / NRRL 1951 / Wisconsin 54-1255) (Penicillium chrysogenum): pxr2, Aristolochene synthase prx2 (B6H063; by similarity)

Literature: PMID:10775423, PMID:9295271, PMID:10825154, PMID:12296728, PMID:8440737
